Capn11 (MGI:MGI:1352490)
Organism: Mus musculus
Type: Gene Ontology causal activity model

Other statements:
- Capn11 (located in acrosomal vesicle (part of sperm; part of cauda epididymis)) [PMID 16541461]